Pathway: pyridoxine 5'-phosphate biosynthesis
Organism: Psychrobacter sp. (strain PRwf-1)

Class: Cofactor biosynthesis

Sub-pathway: pyridoxine 5'-phosphate from D-erythrose 4-phosphate
Step 2 of 5: Erythronate-4-phosphate dehydrogenase, gene pdxB (PsycPRwf_2208), UniProt A5WHK7, EC 1.1.1.290
  4-phospho-D-erythronate + NAD(+) = (R)-3-hydroxy-2-oxo-4-phosphooxybutanoate + NADH + H(+) [RHEA:18829]
  Location: Cytoplasm
  Evidence for the pathway: by sequence model
